galaxolide
Rattus norvegicus, Comparative Toxicogenomics Database, MeSH C033119

Galaxolide results in increased expression of mRNA:
- Camk2d, Dmrtc1c1, Fshr, Gnrhr, Map3k2 (PMID 37797914)

Galaxolide results in decreased expression of mRNA:
- Cyp17a1, Dhcr7, Dnajc19, Srd5a2, Tex14 (PMID 37797914)

Galaxolide results in increased expression of protein:
- Fshb, Lhb (PMID 37797914)

Galaxolide results in decreased expression of protein:
- Sod1 (PMID 37797914)

Effects on cell and tissue processes:
- galaxolide results in increased negative regulation of testosterone secretion, in Blood, Serum (PMID 37797914)
- galaxolide results in increased positive regulation of gonadotropin secretion, in Blood, Serum (PMID 37797914)
- galaxolide results in increased positive regulation of lipid catabolic process, in Testis, Serum (PMID 37797914)
- galaxolide results in decreased spermatogenesis, in Testis, Spermatozoa (PMID 37797914)
